CFAP91 (chromosome 3 open reading frame 15)
Signalling relations curated in SPIKE. Organism: Homo sapiens.

- Interacts with: AMY1C (Y2H) [PMID 12223483]